Curated chemical-gene interactions, Comparative Toxicogenomics Database
Organism: Homo sapiens

The compound results in increased activity of protein:
- NR1I3 (PMID 28927721)

Compound: benzyl 2-naphthyl ether (MeSH C102689)
